Chang2010_Reduced_Kidney_FBA (BioModels MODEL1011080004): Fructose and Mannose Metabolism
Organism: Homo sapiens
5 reactions and 7 genes.

1. D-sorbitolreductase, EC 1.1.1.19, 1.1.1.2, 1.1.1.21
   D-Glucose + H+ + NADPH -> NADP+ + D-Sorbitol  (cytoplasm)
   Genes: (AKR7A2) or (AKR1B1) or (AKR1A1) or (AKR1A1)

2. D-sorbitoldehydrogenase(D-fructoseproducing), EC 1.1.1.14, 1.1.1.15
   NAD+ + D-Sorbitol -> D-Fructose + H+ + NADH  (cytoplasm)
   Genes: SORD

3. ketohexokinase, EC 2.7.1.3
   ATP + D-Fructose -> ADP + D-Fructose 1-phosphate + H+  (cytoplasm)
   Genes: (KHK) or (KHK)

4. D-Fructose1-phosphateD-glyceraldehyde-3-phosphate-lyase, EC 4.1.2.13
   D-Fructose 1-phosphate <-> Dihydroxyacetone phosphate + D-Glyceraldehyde  (cytoplasm)
   Genes: (ALDOA) or (ALDOA) or (ALDOA) or (ALDOB)

5. triokinase, EC 2.7.1.28
   ATP + D-Glyceraldehyde -> ADP + Glyceraldehyde 3-phosphate + H+  (cytoplasm)

Genes: SORD, ALDOA, ALDOB, AKR7A2, AKR1B1, AKR1A1, KHK